Sauraur_010100013603 regulon
Staphylococcus aureus subsp. aureus USA300_TCH1516, Abasy Atlas

Targets (11):
- USA300HOU_2667, intercellular adhesion protein D
- USA300HOU_2666, N-glycosyltransferase PgaC
- Sauraur_010100000164, hypothetical protein
- USA300HOU_2646, LPXTG family cell wall surface anchor protein
- USA300HOU_2669, intercellular adhesion protein C
- USA300HOU_2668, intercellular adhesion protein B
- Sauraur_010100014797, intercellular adhesion protein D
- Sauraur_010100014782, intercellular adhesion protein C
- Sauraur_010100014802, N-glycosyltransferase PgaC
- USA300HOU_0123, staphylococcal accessory regulator H1
- Sauraur_010100014655, LPXTG family cell wall surface anchor protein
